Recent findings within the C. elegans neuro-gut axis
Wired For Insight- Recent Advance in C. elegans Neural Circuits. Dana T. Byrd, et al. Curr Opin Neurobiol. ;69:159-169. PMC8387325, F2

Animals ingest bacteria (yellow) that sometimes colonize the gut. Microbial colonization of pathogenic bacteria may induce intestinal bloating, which induces NPR-1 neuropeptide signaling to promote aversion of the pathogenic bacteria (red signaling pathway), based on . Non-pathogenic colonizing Providencia strains produce tyramine (L-Tyr) that may be converted to octopamine within the worm and signal through the octopamine receptor (OCTR-1) expressed by ASH sensory neurons to modulate avoidance of octanol and influence food choice (green signaling pathway), based on . Sensation of the odor 2-butanone inhibits the AWCon chemosensory neuron, which inhibits AIY interneuron from releasing FLP-1/FMRFamide neuropeptides that can signal to the intestine through the NPR-4/NPY receptor, SGK-1/SGK1 kinase, and DAF-16/FOXO transcription factor to control lipid homeostasis (purple pathway), based on .

Possible Caenorhabditis elegans genes, matched automatically to the figure's text: octr-1, tbh-1, npr-1, flp-1, npr-4, sgk-1, daf-16
Possible Homo sapiens genes, matched automatically to the figure's text: NPR1, NPY, SGK1
